Organism: Homo sapiens

Regulation collected from pathway and interaction resources:
F2 (Prothrombin) activates [this gene product] [BioGRID, Cui2007, HINT, HPRD, Lit-BM-17, Wang; PMID 1587268, 10739913, 16533041, 2133223, 2742826, 25241761]
CSNK2A1 (Casein kinase II subunit alpha) acts on [this gene product] [HPRD, PhosphoSite, iPTMnet, phosphoELM; PMID 3477999]
ITGA2B+ITGB3 complex activates [this gene product] [SIGNOR; PMID 16418530]
MMP12 (Macrophage metalloelastase) inhibits [this gene product] [SIGNOR; PMID 10930399]
MMP13 (Collagenase 3) inhibits [this gene product] [SIGNOR; PMID 10930399]
MMP14 (Matrix metalloproteinase-14) inhibits [this gene product] [SIGNOR; PMID 10930399]
MMP8 (Neutrophil collagenase) inhibits [this gene product] [SIGNOR; PMID 10930399]
PRKCB (Protein kinase C beta type) acts on [this gene product] [HPRD, NetworKIN, PhosphoSite, phosphoELM; PMID 17570479]
Signalling regulators without a cited paper, each activates [this gene product]: LCP1 [Cui2007, Wang]
Signalling regulators without a cited paper, each acts on [this gene product]: PRKACA, PRKX, PRKY [HPRD, phosphoELM]; PRKCA, PRKCD, PRKCE, PRKCG [HPRD, PhosphoSite, phosphoELM]
Signalling regulators without a cited paper, each inhibits [this gene product]: ZFHX3 [Wang]
TFCP2 (Alpha-globin transcription factor CP2) induces transcription of [this gene product] [TRRUST, DoRothEA confidence D; PMID 10455131]
Transcription factors without a cited paper, each regulates transcription of [this gene product]: CEBPA [PAZAR, RegNetwork, TRED, DoRothEA confidence A]
hsa-miR-29a-3p targets the mRNA of [this gene product] [miRTarBase; PMID 20570858]
hsa-miR-29b targets the mRNA of [this gene product] [miRTarBase; PMID 20570858]
hsa-miR-29c targets the mRNA of [this gene product] [miRTarBase; PMID 20570858]
Cleavage at Ala20 by MMP8 [SIGNOR; PMID 10930399]; MMP13 [SIGNOR; PMID 10930399]; MMP12 [SIGNOR; PMID 10930399]
Cleavage at Leu105 by MMP14 [SIGNOR; PMID 10930399]
Cleavage at Phe117 by MMP14 [SIGNOR; PMID 10930399]
Cleavage at Leu433 by MMP14 [SIGNOR; PMID 10930399]; MMP12 [SIGNOR; PMID 10930399]
Cleavage at Leu442 by MMP8 [SIGNOR; PMID 10930399]; MMP13 [SIGNOR; PMID 10930399]
Phosphorylation at Ser460 by PRKACA [HPRD, phosphoELM]; PRKX [HPRD, phosphoELM]; PRKY [HPRD, phosphoELM]
Cleavage at Phe540 by MMP12 [SIGNOR; PMID 10930399]
Phosphorylation at Ser542 by CSNK2A1 [PhosphoSite]
Phosphorylation at Ser576 by PRKCA [HPRD, phosphoELM]; PRKCB [HPRD, phosphoELM]; PRKCG [HPRD, phosphoELM]; PRKCD [HPRD, phosphoELM]; PRKCE [HPRD, phosphoELM]
Phosphorylation at Ser577 by PRKCB [HPRD, KEA, phosphoELM; PMID 17570479]; PRKCA [HPRD, phosphoELM]; PRKCG [HPRD, phosphoELM]; PRKCD [HPRD, phosphoELM]; PRKCE [HPRD, phosphoELM]
Phosphorylation at Ser578 by PRKCB [HPRD, KEA, phosphoELM; PMID 17570479]; PRKCA [HPRD, phosphoELM]; PRKCG [HPRD, phosphoELM]; PRKCD [HPRD, phosphoELM]; PRKCE [HPRD, phosphoELM]
Phosphorylation at Ser609 by CSNK2A1 [HPRD, PhosphoSite, phosphoELM]
Phosphorylation at Ser618 by PRKCB [HPRD, KEA, PhosphoSite, phosphoELM; PMID 17570479]; PRKCA [HPRD, PhosphoSite, phosphoELM]; PRKCG [HPRD, PhosphoSite, phosphoELM]; PRKCD [HPRD, PhosphoSite, phosphoELM]; PRKCE [HPRD, PhosphoSite, phosphoELM]
Binding partners, no direction known: FAM20C [HINT, IntAct; PMID 22582013, 26091039]; [this gene product] [HINT, HPRD; PMID 16533041, 19296670, 9689040]; FGB [HINT, HPRD, Lit-BM-17, SPIKE, Wang; PMID 10074346, 12356313, 12501189, 14992584, 14992585, 16533041, 16689770, 17115691, 17411074, 17688324, 18642883, 19075185, 19296670, 19588915, 19650644, 21475196, 9333233, 9628725, 17145710]; FGG [HINT, HPRD, Lit-BM-17, SPIKE, Wang; PMID 10074346, 12356313, 12501189, 14992584, 14992585, 16533041, 16689770, 17115691, 17411074, 17688324, 18642883, 19075185, 19296670, 19588915, 19650644, 21475196, 9333233, 9628725, 17145710]; PRRC2A [HPRD, SPIKE; PMID 14667819, 16713569]

Intercellular roles and location: ecm, extracellular, intracellular, receptor, secreted

Target: FGA
Identifier: P02671
Protein name: Fibrinogen alpha chain